LDB1 (Homo sapiens): relations recorded in Comparative Toxicogenomics Database
This database curates links between chemicals and genes. Its gene-to-gene pairs are inferred by rule, often only because both genes are linked to the same chemical, so the cited papers may not show a direct effect.

LDB1 has its expression controlled by INS [PMID 28628672].
LDB1 is affected by 17beta-estradiol [PMID 23019147]; 3-isobutyl-1-methyl-7H-xanthine [PMID 28628672]; 4,4'-sulfonyldiphenol [PMID 28628672]; Arsenic [PMID 25304211]; FR900359 [PMID 37730182]; aflatoxin B1 [PMID 21641981]; aristolochic acid A [PMID 33212167]; benzo[a]pyrene [PMID 27901495]; cadmium atom [PMID 35301059]; cisplatin [PMID 27392435]; dexamethasone [PMID 28628672]; doxorubicin [PMID 29803840]; ethyl methanesulfonate [PMID 23649840]; formaldehyde [PMID 23649840]; indometacin [PMID 28628672]; methyl methanesulfonate [PMID 23649840]; sulindac [PMID 11906190]; urethane [PMID 28818685]; valproic acid [PMID 25979313, 29154799].